Caption: Potential model of mechanotransduction forces driving enterogenesis. Based on the data presented here, physical force (potentially via cell membrane integrins) driving of the FAK pathway plays a central role in mechanotransduction during enterogenesis. FAK activation leads to a polymerization with α-actinin. This then leads to several downstream regulatory processes, including RAC-1 and cell shape changes. RAC has been shown to activate p38MAPK which can lead to AKT activation and decreased apoptosis. FAK activation also led to AKT and ERK activation facilitating proliferation and survival. Whether the cell shape change and the increase in cell proliferation and survival are directly linked remains to be addressed.
Paper: Distraction-Induced Intestinal Growth: The Role of Mechanotransduction Mechanisms in a Mouse Model of Short Bowel Syndrome. Ryo Sueyoshi, et al. Tissue Eng Part A. 2014 Feb 1;20(3-4):830-841. PMC3926159, FIG. 8.
Pathway figure: Distraction-Induced Intestinal Growth: The Role of Mechanotransduction Mechanisms in a Mouse Model of Short Bowel Syndrome
